Pathway: 2-deoxy-D-ribose 1-phosphate degradation
Organism: Shewanella pealeana (strain ATCC 700345 / ANG-SQ1)

Class: Carbohydrate degradation

Sub-pathway: D-glyceraldehyde 3-phosphate and acetaldehyde from 2-deoxy-alpha-D-ribose 1-phosphate
Step 1 of 2: Phosphopentomutase, gene deoB (Spea_3046), UniProt A8H726, EC 5.4.2.7
  2-deoxy-alpha-D-ribose 1-phosphate = 2-deoxy-D-ribose 5-phosphate [RHEA:27658]
  alpha-D-ribose 1-phosphate = D-ribose 5-phosphate [RHEA:18793]
  Cofactors: Mn(2+)
  Location: Cytoplasm
  Evidence for the pathway: by sequence model
Step 2 of 2: Deoxyribose-phosphate aldolase, gene deoC (Spea_3048), UniProt A8H728, EC 4.1.2.4
  2-deoxy-D-ribose 5-phosphate = D-glyceraldehyde 3-phosphate + acetaldehyde [RHEA:12821]
  Location: Cytoplasm
  Function: Catalyzes a reversible aldol reaction between acetaldehyde and D-glyceraldehyde 3-phosphate to generate 2-deoxy-D-ribose 5-phosphate.
  Evidence for the pathway: by sequence model
